Protoheme IX farnesyltransferase, mitochondrial (COX10, YPL172C, UniProt P21592); also called Heme O synthase

Organism: Saccharomyces cerevisiae S288C
EC: 2.5.1.141
Location: Mitochondrion membrane; Multi-pass membrane protein
General function: Involved in protoheme IX farnesyltransferase activity
Specific function: Converts protoheme IX and farnesyl diphosphate to heme O

Metabolites
Pyrophosphate; 2-trans,6-trans-farnesyl diphosphate; water

Gene Ontology
Component: mitochondrial membrane; cell part; membrane; membrane part; intrinsic to membrane; integral to membrane; organelle membrane
Function: prenyltransferase activity; farnesyltranstransferase activity; catalytic activity; protoheme IX farnesyltransferase activity; transferase activity; transferase activity, transferring alkyl or aryl (other than methyl) groups
Process: heme O biosynthetic process; metabolic process; nitrogen compound metabolic process; heme biosynthetic process; tetrapyrrole metabolic process; porphyrin metabolic process; porphyrin biosynthetic process

References
PMID 2167310, PMID 9169875, PMID 7836424, PMID 8118433